syt2b (ZFIN:ZDB-GENE-090717-1)
Organism: Danio rerio
Type: Gene Ontology causal activity model

Annotated activities:
- syt2b acts causally upstream of or within synchronous neurotransmitter secretion [PMID 20643933]